MNXR173569: R08596

Reaction: 1,4-dihydroxy-6-naphthoate = menaquinone-2
Not balanced or not checked.
Compounds:
- 1,4-dihydroxy-6-naphthoate (MNXM6586; chebi:64254), C11H7O4, charge -1, SMILES O=C([O-])C1=CC2=C(O)C=CC(O)=C2C=C1
- menaquinone-2 (MNXM89812; metacycM:CPD-9730), C21H24O2, charge 0, SMILES CC(C)=CCC/C(C)=C/CC1=C(C)C(=O)C2=C(C=CC=C2)C1=O

The same reaction in each source database:
- ModelSEED rxn15757 (R08596): 1,4-Dihydroxy-6-naphthoate = mql7
